Reaction: 6-phospho-D-glucono-1,5-lactone [side 1] = 6-phospho-D-glucono-1,5-lactone [side 2]
Mass and charge balanced. Transport between compartments.
Compounds:
- 6-phospho-D-glucono-1,5-lactone (MNXM1104491; chebi:57955), C6H9O9P, charge -2, SMILES O=C1O[C@H](COP(=O)([O-])[O-])[C@@H](O)[C@H](O)[C@H]1O

The same reaction in each source database:
- BiGG: 6-phospho-D-glucono-1,5-lactone [endoplasmic reticulum] = 6-phospho-D-glucono-1,5-lactone [cytosol]
- BiGG: 6-phospho-D-glucono-1,5-lactone [chloroplast] = 6-phospho-D-glucono-1,5-lactone [cytosol]
- ModelSEED: 6-phospho-D-glucono-1-5-lactone [inside] = 6-phospho-D-glucono-1-5-lactone [outside]

Names: 6 phospho D glucono 1 5 lactone endoplasmic reticular transport via diffusion; 6-phospho-D-glucono-1,5-lactone transport via diffusion, chloroplast; 6-phospho-D-glucono-1,5-lactone endoplasmic reticular transport via diffusion; 6-phospho-D-glucono-1,5-lactone transport via diffusion; 6PGLter; TR_met728_c_p

Source identifiers: BiGG 6PGLter, BiGG 6PGLthr, ModelSEED rxn09648, ModelSEED rxn32712
MetaNetX MNXR190478
